Organism: Cereibacter sphaeroides (strain ATCC 17023 / DSM 158 / JCM 6121 / CCUG 31486 / LMG 2827 / NBRC 12203 / NCIMB 8253 / ATH 2.4.1.) (Rhodobacter sphaeroides)

Sub-pathway: betaine from betaine aldehyde
Step 1 of 1: Betaine aldehyde dehydrogenase, gene betB (RHOS4_07670), UniProt Q3J4E9, EC 1.2.1.8
  betaine aldehyde + NAD(+) + H2O => glycine betaine + NADH + 2 H(+) [RHEA:15305]
  Cofactors: K(+)
  Function: Involved in the biosynthesis of the osmoprotectant glycine betaine. Catalyzes the irreversible oxidation of betaine aldehyde to the corresponding acid.
  Evidence for the pathway: by sequence model

Pathway: betaine biosynthesis via choline pathway (amine and polyamine biosynthesis) in Cereibacter sphaeroides (strain ATCC 17023 / DSM 158 / JCM 6121 / CCUG 31486 / LMG 2827 / NBRC 12203 / NCIMB 8253 / ATH 2.4.1.) (Rhodobacter sphaeroides).
